Reaction: O2 (MNXM735438) + 2-amino-5-chlorophenol (MNXM9792) = 2-amino-5-chloromuconate 6-semialdehyde (MNXM9791)
Mass and charge balanced.

The same reaction in each source database:
- KEGG: 2-Amino-5-chlorophenol + Oxygen <=> 2-Amino-5-chloromuconate 6-semialdehyde
- Rhea: 2-amino-5-chlorophenol + O2 = 2-amino-5-chloromuconate 6-semialdehyde
- ModelSEED: O2 + 2-amino-5-chlorophenol = 2-amino-5-chloromuconate semialdehyde

Names: 2-amino-5-chlorophenol:oxygen 1,6-oxidoreductase (decyclizing); RXN-8836.c; 2-amino-5-chlorophenol 1,6-dioxygenase
EC numbers: 1.13.11.76 (2-amino-5-chlorophenol 1,6-dioxygenase)
Source identifiers: KEGG R10521, Rhea 37543, ModelSEED rxn25183
MetaNetX MNXR150863
